Glycan: phytolaccoside D2
KEGG glycan G01601
Also called: (Glc)1 (Xyl)1

## Properties
- Mass: 312.3
- Composition: (Glc)1 (Xyl)1
